acyloxyacyl hydrolase
Class: enzyme
Family: Carboxylic ester hydrolases
Genes: human AOAH; mouse Aoah; rat Aoah

Ligands:
- JZL195 (inhibitor, inhibition; pIC50 7.4; human; PMID 24997602)